dTDP-beta-L-daunosamine (cpd09194) in ModelSEED biochemistry

formula C16H26N3O13P2, charge -1, mass 530.0; SMILES Cc1cn([C@H]2C[C@H](O)[C@@H](COP(=O)([O-])OP(=O)([O-])O[C@@H]3C[C@H]([NH3+])[C@H](O)[C@H](C)O3)O2)c(=O)[nH]c1=O; InChIKey CEQVCLWWGAYCPR-QUTCXQLSSA-M

Synonyms: dTDP-L-daunosamine; dTDP-daunosamine

KEGG C12443; MetaCyc CPD-15731; ChEBI 85417

Formed in:
- dTDP-L-megosamine => dTDP-beta-L-daunosamine (rxn14035, EC 2.1.1.-)
Consumed in:
- epsilon-Rhodomycinone + dTDP-beta-L-daunosamine <=> H+ + dTDP + Rhodomycin D (rxn04516, EC 2.4.1.-)
- dTDP-beta-L-daunosamine => dTDP 1-ester with 2,6-dideoxy-L-erythro-hexopyranos-3-ulose (rxn14366, EC 2.6.1.-)
- NADP + dTDP-beta-L-daunosamine <=> NADPH + H+ + dTDP-3-amino-4-dehydro-2,3,6-trideoxy-beta-L-glucose (rxn47610)